MNXR173274: 1,4-alpha-D-Glucan maltohydrolase

Reaction: alpha-maltose + Maltodextrin = Starch + H2O
Not balanced or not checked.
EC numbers: 3.2.1.2 (beta-amylase)

The same reaction in each source database:
- ModelSEED rxn15299 (1,4-alpha-D-Glucan maltohydrolase; R02112; R_1_4_alpha_D_Glucan_maltohydrolase): H2O + Starch = alpha-Maltose + Maltodextrin
- ModelSEED rxn31427 (R_1_4_alpha_D_Glucan_maltohydrolase; 1,4-alpha-D-Glucan maltohydrolase; R_R02112_p): H2O + Starch = alpha-Maltose + Maltodextrin
